Organism: Homo sapiens
Source: UniProt tissue, tissue

Members (2):
- KRTAP5-8, KRTAP5-9

Category: Cuticle layers of differentiating hair follicles